Organism: Parafrankia sp. (strain EAN1pec)

Sub-pathway: menaquinol from 1,4-dihydroxy-2-naphthoate
Step 2 of 2: Demethylmenaquinone methyltransferase, gene menG (Franean1_6097), UniProt A8LCA4, EC 2.1.1.163
  a 2-demethylmenaquinol + S-adenosyl-L-methionine = a menaquinol + S-adenosyl-L-homocysteine + H(+) [RHEA:42640]
  Evidence for the pathway: by sequence model

Pathway: menaquinone biosynthesis (quinol/quinone metabolism) in Parafrankia sp. (strain EAN1pec).
